Zansecimab Drug Metabolism (SMP0130196)

Organism: Homo sapiens
Category: Metabolite Pathway / Metabolic

Compounds and other labels in the diagram:
Amino acids; Protein